1-(5Z,8Z,11Z,14Z-eicosatetraenoyl)-2-O-hexadecyl-sn-glycero-3-phosphocholine + H2O = 2-O-hexadecyl-sn-glycero-3-phosphocholine + (5Z,8Z,11Z,14Z)-eicosatetraenoate + H(+)
Rhea reaction RHEA:41271

Left side:
- 1-(5Z,8Z,11Z,14Z-eicosatetraenoyl)-2-O-hexadecyl-sn-glycero-3-phosphocholine [1-arachidonyl-2-palmityl-sn-glycero-3-phosphocholine]: CHEBI:77695; formula C44H82NO7P, charge 0; SMILES CCCCC/C=C\C/C=C\C/C=C\C/C=C\CCCC(=O)OC[C@H](COP(=O)([O-])OCC[N+](C)(C)C)OCCCCCCCCCCCCCCCC
- H2O [water]: CHEBI:15377; formula H2O, charge 0; SMILES O
Right side:
- 2-O-hexadecyl-sn-glycero-3-phosphocholine [2-hexadecyl-sn-glycero-3-phosphocholine]: CHEBI:77696; formula C24H52NO6P, charge 0; SMILES CCCCCCCCCCCCCCCCO[C@H](CO)COP(=O)([O-])OCC[N+](C)(C)C
- (5Z,8Z,11Z,14Z)-eicosatetraenoate [arachidonate]: CHEBI:32395; formula C20H31O2, charge -1; SMILES CCCCC/C=C\C/C=C\C/C=C\C/C=C\CCCC(=O)[O-]
- H(+) [hydron]: CHEBI:15378; formula H, charge 1; SMILES [H+]
Reaction SMILES (left to right): CCCCC/C=C\C/C=C\C/C=C\C/C=C\CCCC(=O)OC[C@H](COP(=O)([O-])OCC[N+](C)(C)C)OCCCCCCCCCCCCCCCC.[H]O[H]>>CCCCCCCCCCCCCCCCO[C@H](CO)COP(=O)([O-])OCC[N+](C)(C)C.CCCCC/C=C\C/C=C\C/C=C\C/C=C\CCCC(=O)[O-].[H+]
Status: approved, chemically balanced.

Enzymes curated in Swiss-Prot (9 proteins, 7 organisms):
- Homo sapiens (Human): PLA2G4A, Cytosolic phospholipase A2 (P47712; physiological direction left-to-right; experimental; PMID:7794891); PLA2G4F, Cytosolic phospholipase A2 zeta (Q68DD2; physiological direction left-to-right; by similarity)
- Mus musculus (Mouse): Pla2g4a, Cytosolic phospholipase A2 (P47713; physiological direction left-to-right; by similarity); Pla2g4f, Cytosolic phospholipase A2 zeta (Q50L41; physiological direction left-to-right; experimental; PMID:17293613)
- Bos taurus (Bovine): PLA2G4A, Cytosolic phospholipase A2 (A4IFJ5; physiological direction left-to-right; by similarity)
- Equus caballus (Horse): PLA2G4A, Cytosolic phospholipase A2 (O77793; physiological direction left-to-right; by similarity)
- Oryctolagus cuniculus (Rabbit): PLA2G4A, Cytosolic phospholipase A2 (Q9TT38; physiological direction left-to-right; by similarity)
- Pongo abelii (Sumatran orangutan) (Pongo pygmaeus abelii): PLA2G4A, Cytosolic phospholipase A2 (Q5R8A5; physiological direction left-to-right; by similarity)
- Rattus norvegicus (Rat): Pla2g4a, Cytosolic phospholipase A2 (P50393; physiological direction left-to-right; by similarity)

Literature: PMID:7794891, PMID:17293613
